Reaction: S-adenosyl-L-homocysteine + H(+) + S-methyl-L-cysteine residue = S-adenosyl-L-methionine + an [L-cysteine desulfurase]
Mass and charge balanced.

The same reaction in each source database:
- ModelSEED: S-Adenosyl-L-methionine + L-Cysteine-Desulfurases = S-Adenosyl-homocysteine + H+ + Protein-S-methyl-L-cysteine

Names: [trehalose-6-phosphate synthase]-L-cysteine S-methyltransferase
EC numbers: 2.1.1.318 ([trehalose-6-phosphate synthase]-L-cysteine S-methyltransferase)
Source identifiers: ModelSEED rxn42488
MetaNetX MNXR184639
